Organism: Homo sapiens

Receptors in cell-cell communication lists:
- GFRA3 (GDNF family receptor alpha-3): listed by Baccin 2019 (via LIANA), CellTalkDB, Cellinker (via LIANA), ConnectomeDB2025, HPMR (via LIANA), LRdb, NicheNet v1, NicheNet v2, OmniPath ligrecextra, Qiao 2014, Ramilowski 2015, connectomeDB2020, iTALK; secreted ligand; literature supported; stimulation; PMID 9883723, 30853893, 16765900, 11544105, 31535977
- RET (Proto-oncogene tyrosine-protein kinase receptor Ret): listed by Baccin 2019 (via LIANA), CellTalkDB, Cellinker (via LIANA), ConnectomeDB2025, EMBRACE (via LIANA), HPMR (via LIANA), LRdb, NicheNet v1, NicheNet v2, OmniPath ligrecextra, Ramilowski 2015, connectomeDB2020, iTALK; secreted ligand; literature supported; stimulation; PMID 9883723, 30853893, 31535977
- GFRA1 (GDNF family receptor alpha-1): listed by Baccin 2019 (via LIANA), CellTalkDB, Cellinker (via LIANA), ConnectomeDB2025, EMBRACE (via LIANA), LRdb, NicheNet v1, NicheNet v2, OmniPath ligrecextra, Ramilowski 2015, connectomeDB2020, iTALK; secreted ligand; literature supported; predicted; PMID 9883723, 28937965, 11544105
- GFRA2 (GDNF family receptor alpha-2): listed by CellTalkDB, Cellinker (via LIANA), LIANA consensus, LRdb, NicheNet v1, NicheNet v2, OmniPath ligrecextra; predicted; PMID 32196115, 9883723
- GFRA1+RET: listed by CellChatDB (via LIANA), CellChatDB v2, CellPhoneDB (via LIANA), LIANA consensus, OmniPath ligrecextra; GDNF signalling; secreted signaling; PMID 11544109, 9883723
- GFRA3+RET: listed by CellChatDB (via LIANA), CellChatDB v2, CellPhoneDB (via LIANA), LIANA consensus, OmniPath ligrecextra; GDNF signalling; secreted signaling; PMID 11544107, 9883723, 16765900
- NCAM1 (Neural cell adhesion molecule 1): listed by Cellinker (via LIANA), ConnectomeDB2025, NicheNet v1, NicheNet v2; inferred from the human pair; predicted; PMID 30853893
- RET+GFRA1: listed by CellPhoneDB v5, ICELLNET v2; Signaling by RET receptors; ligand-receptor; Growth factor: GDNF family; PMID 9883723
- RET+GFRA3: listed by CellPhoneDB v5, ICELLNET v2; Signaling by RET receptors; ligand-receptor; Growth factor: GDNF family; PMID 16765900, 9883723
- GFRA4 (GDNF family receptor alpha-4): listed by NicheNet v1; predicted
- PIK3CB (Phosphatidylinositol 4,5-bisphosphate 3-kinase catalytic subunit beta isoform): listed by NicheNet v1; predicted
- SDC3 (Syndecan-3): listed by ConnectomeDB2025; PMID 21200028

Ligand: ARTN
Protein name: Artemin